Automatic matches of the figure's words to Homo sapiens gene names (unchecked): FPR2, IL4R, ARG1, STAT6
Automatic matches of the figure's words to Mus musculus gene names (unchecked): Fpr2, Arg1, Stat6

Caption: Schematic representation of the RvD1 contribution to microglia alternative activation. RvD1 promotes IL-4-induced microglia alternative activation by increasing Arg1 and Ym1 expression via STAT6/PPARγ signaling pathway.
Paper: Resolvin D1 promotes the interleukin-4-induced alternative activation in BV-2 microglial cells. Longyan Li, et al. J Neuroinflammation. 2014;11:72-72. PMC3983859, F6
Pathway figure: Schematic representation of the RvD1 contribution to microglia alternative activation
